Disease: Trichinosis
KEGG disease H01099
Also called: Trichinellosis
Category: Parasitic infectious disease

Trichinellosis or trichinosis is a foodborne disease caused by the parasitic nematode Trichinella and is widely distributed in the temperate, tropical, and arctic regions. Humans become infected after eating larvae present in raw or inadequately cooked meat.

Pathogens
Trichinella spiralis

Drugs
Prednisolone sodium phosphate

Classification
Human diseases in ICD-11 classification > 01 Certain infectious or parasitic diseases > Parasitic diseases > Helminthiases > Diseases due to nematodes > 1F6E  Trichinosis
Genome-based classification of infectious diseases > Parasitic infections (animals) > Infections caused by nematodes

Cross-references
ICD-11: 1F6E
MeSH: D014235

References
Shimoni Z and Froom P. Uncertainties in diagnosis, treatment and prevention of trichinellosis. Expert Rev Anti Infect Ther 13:1279-88 (2015) doi:10.1586/14787210.2015.1075394
Bruschi F. Trichinellosis in developing countries: is it neglected? J Infect Dev Ctries 6:216-22 (2012) doi:10.3855/jidc.2478
Pozio E. World distribution of Trichinella spp. infections in animals and humans. Vet Parasitol 149:3-21 (2007) doi:10.1016/j.vetpar.2007.07.002
Dupouy-Camet J. New challenges in trichinellosis control. Wiad Parazytol 52:155-6 (2006)
